Simulated Microgravity Inhibits Rodent Dermal Fibroblastic Differentiation of Mesenchymal Stem Cells by Suppressing ERK/Beta-Catenin Signaling Pathway
Simulated Microgravity Inhibits Rodent Dermal Fibroblastic Differentiation of Mesenchymal Stem Cells by Suppressing ERK/β-Catenin Signaling Pathway. Yansiwei Cheng, et al. Int J Mol Sci. 2021 Oct;22(19):10702. PMC8509498, F6

Proposed a model by which SMG inhibits ERK/β-catenin signaling pathway and thus suppresses dermal fibroblastic differentiation of BMSCs. After exposure to SMG, phosphorylation of ERK1/2 was decreased and the Wnt/β-catenin signaling was downregulated, followed by the inhibition of dermal fibroblastic differentiation. After LiCl treatment, the Wnt/β-catenin signaling was upregulated and thus dermal fibroblastic differentiation of BMSCs was recovered under SMG conditions. After tBHQ treatment, phosphorylation of ERK1/2 was enhanced, and thus the Wnt/β-catenin signaling was improved under SMG conditions. Collectively, SMG could suppress ERK/β-catenin to inhibit dermal fibroblastic differentiation of BMSCs. SMG: simulated microgravity; BMSCs: bone marrow-derived mesenchymal stem cells; p-ERK1/2: phosphorylation of extracellular regulated protein kinases 1/2; tBHQ: tert-Butylhydroquinone; LiCl: lithium chloride. “+”/color green lines indicate stimulation; “–”/color red lines indicate inhibition.
